Source: MetaCyc pathway diagram

Processes:
1. 2 H2O + H+ + thiocyanate => carbonyl sulfide + ammonium + OH-
   catalysed by: thiocyanate hydrolase (ScnC, ScnB, ScnA)
2. carbonyl sulfide + H2O => hydrogen sulfide + CO2
   catalysed by: CA-I [extracellular region]; Cos; Csh

Pathway name: thiocyanate degradation II

Identifier: PWY-743
